Implications of cell biological processes on innate immune signaling
Innate Immune Pattern Recognition: A Cell Biological Perspective. Sky W. Brubaker, et al. Annu Rev Immunol. ;33:257-290. PMC5146691, F1

Implications of cell biological processes on innate immune signaling. The trafficking of PRRs and the location of innate immune signaling can regulate signal transduction and dictate the outcome of microbial detection (a). ➊ TLR4 undergoes trafficking to specialized regions of the plasma membrane to activate MyD88-dependent signaling. ➋ CD14 mediates the endocytosis of TLR4, which results in TRIF-dependent signaling from the endosome. ➌ RIG-I undergoes trafficking to the site of MAVS signaling on mitochondria. ➍ MAVS signaling from mitochondria induces a type I and III IFN response, whereas signaling from peroxisomes induces the transcription of type III IFN only. Alternatively, innate immune signaling can engage cell biological processes to control infection (b). ➎ Dectin signaling can induce phagocytosis as an effective means of microbial clearance. ➏ NODs and TLRs recruit regulators of autophagy to the site of bacterial entry for pathogen elimination. ➐ Autophagosomes can deliver antigens of intracellular pathogens for MHC-II presentation to coordinate adaptive immune responses. ➑ Inflammasome activation induces a rapid form of cell death known as pyroptosis, which can limit the replication of intracellular pathogens. ➒ The RLR/MAVS signaling pathway can also induce cell death to limit viral replication. (Solid lines indicate signal transduction; dotted lines indicate trafficking events.) (Abbreviations: MAVS, mitochondrial antiviral signaling protein; MHC-II, major histocompatibility complex class II; NOD, nucleotide-binding oligomerization domain; RIG-I, retinoic acid–inducible gene I; TRIF, TIR domain–containing adaptor-inducing IFN-β.)

Candidate Homo sapiens genes, from OCR of the figure and alias matching: CD14, TLR4, AIM2, IRF3, IRF1
